(2S)-naringenin + 2 reduced [NADPH--hemoprotein reductase] + 2 O2 = (2S)-dihydrotricetin + 2 oxidized [NADPH--hemoprotein reductase] + 2 H2O + 2 H(+)
Rhea reaction RHEA:61104

Left side:
- (2S)-naringenin [(S)-naringenin]: CHEBI:17846; formula C15H12O5, charge 0; SMILES O=C1C[C@@H](c2ccc(O)cc2)Oc2cc(O)cc(O)c21
- 2 x reduced [NADPH--hemoprotein reductase]: GENERIC:11964; reactive part FMNH2 (CHEBI:57618)
- 2 x O2 [dioxygen]: CHEBI:15379; formula O2, charge 0; SMILES O=O
Right side:
- (2S)-dihydrotricetin: CHEBI:48026; formula C15H12O7, charge 0; SMILES O=C1C[C@@H](c2cc(O)c(O)c(O)c2)Oc2cc(O)cc(O)c21
- 2 x oxidized [NADPH--hemoprotein reductase]: GENERIC:11965; reactive part FMN (CHEBI:58210)
- 2 x H2O [water]: CHEBI:15377; formula H2O, charge 0; SMILES O
- 2 x H(+) [hydron]: CHEBI:15378; formula H, charge 1; SMILES [H+]
Reaction SMILES (left to right): O=C1C[C@@H](C2=CC=C(O)C=C2)OC2=CC(O)=CC(O)=C12.CC1=C(C)C=C2C(=C1)NC1=C(NC(=O)NC1=O)N2C[C@H](O)[C@H](O)[C@H](O)COP(=O)([O-])[O-].CC1=C(C)C=C2C(=C1)NC1=C(NC(=O)NC1=O)N2C[C@H](O)[C@H](O)[C@H](O)COP(=O)([O-])[O-].O=O.O=O>>O=C1C[C@@H](C2=CC(O)=C(O)C(O)=C2)OC2=C1C(O)=CC(O)=C2.CC1=C(C)C=C2C(=C1)/N=C1/C(=O)[N-]C(=O)N=C1N2C[C@H](O)[C@H](O)[C@H](O)COP(=O)([O-])[O-].CC1=C(C)C=C2C(=C1)/N=C1/C(=O)[N-]C(=O)N=C1N2C[C@H](O)[C@H](O)[C@H](O)COP(=O)([O-])[O-].[H]O[H].[H]O[H].[H+].[H+]
Status: approved, chemically balanced.
Gene Ontology function: GO:0033772 flavonoid 3',5'-hydroxylase activity
Cross-references: MetaCyc RXN-13717
Comment: Multi-step reaction: RHEA:61096 and RHEA:61100
Specific form of: a 3',5'-unsubstituted flavanone + 2 reduced [NADPH--hemoprotein reductase] + 2 O2 = a 3',5'-dihydroxyflavanone + 2 oxidized [NADPH--hemoprotein reductase] + 2 H2O + 2 H(+) (RHEA:55448)

Enzymes curated in Swiss-Prot (8 proteins, 6 organisms):
- Crocosmia x crocosmiiflora (Montbretia) (Crocosmia aurea x Crocosmia pottsii): CYP75B138, Flavonoid 3',5'-hydroxylase CYP75B138 (A0A4D6Q414; physiological direction left-to-right; experimental; PMID:31004005)
- Petunia hybrida (Petunia): CYP75A1, Flavonoid 3',5'-hydroxylase 1 (P48418; physiological direction left-to-right; experimental; PMID:10476065); CYP75A3, Flavonoid 3',5'-hydroxylase 2 (P48419; physiological direction left-to-right; by similarity)
- Campanula medium (Canterbury bells): CYP75A6, Flavonoid 3',5'-hydroxylase (O04773; physiological direction left-to-right; by similarity)
- Eustoma russellianum (Showy prairie gentian) (Eustoma grandiflorum): CYP75A7, Flavonoid 3',5'-hydroxylase (O04790; physiological direction left-to-right; curator inference; PMID:10567704); CYP75A5, Flavonoid 3',5'-hydroxylase (Q96418; physiological direction left-to-right; by similarity)
- Gentiana triflora (Clustered gentian): CYP75A4, Flavonoid 3',5'-hydroxylase (Q96581; physiological direction left-to-right; by similarity)
- Solanum melongena (Eggplant) (Aubergine): CYP75A2, Flavonoid 3',5'-hydroxylase (P37120; physiological direction left-to-right; by similarity)

Literature: PMID:31004005
